PD00413 (cpd29461) in ModelSEED biochemistry

Consumed in:
- L-Phenylalanine + PD00413 <=> MONOMER0-163 (rxn28136)
- L-Tyrosine + PD00413 <=> MONOMER0-162 (rxn28642)